Neuron-specific SWI/SNF ATP-dependent chromatin remodeling complex, ARID1B-SMARCA4 variant
Organism: Homo sapiens
Complex Portal accession: CPX-1218
Also called: neuron-specific BAF ATP-dependent chromatin remodeling complex; neuron-specific SWI/SNF ATP-dependent chromatin remodelling complex; neuron-specific Brahma complex; neuron-specific SWI/SNF complex; neuron-specific SWItch/Sucrose Non-Fermentable complex; neuron-specific BAF complex; neuron-specific BRG1-associated factors complex; neuron-specific BRM-associated factors complex; neuron-specific mSWI/SNF complex; nBAF complex

An ATP-dependent chromatin remodeling complex which is recruited to tissue- and lineage-specific promoters and enhancers of target genes and then alters chromatin structure. The precise process is undefined but the complex appears to reduce the superhelicity of the promoter region DNA around nucleosomes and may produce short DNA loops that are detached from the the nucleosomes, enabling access to the promoter region for a range of transcription factors and the pre-initiation complex (PIC). The complex also plays a role in double-strand break and nucleotide excision repair mechanisms and in the decatenation of newly replicated sister chromatids, a requirement for proper chromosome segregation during mitosis. Also targeted to chromatin by phosphatidylinositol-4,5-bisphosphate which promotes the complex binding to actin filaments. The complex additionally interacts with a range of nuclear receptors and the vitamin D receptor (VDR, P11473) via SMARCD subunits. The neuron-specific SWI/SNF complex is critical for the proliferation of post-mitotic neurons and regulates genes specific for dendritic growth by binding tightly with CREST (O75177). In this variant of the complex transcriptional activation is probably driven by the presence of the ARID1B subunit. Removes Polycomb repressive complex 1 and 2 (PRC1 and PRC2) resulting in promoter activation via deubiquitination of H2AK119 and demethylation of H3K27. Activates, among others, transcription of oestrogen-responsive genes, glucocorticoid receptor-dependent genes and genes activating the Notch-signalling pathway. During neural development a switch from a progenitor to a post-mitotic chromatin remodeling mechanism occurs as neurons exit the cell cycle and become committed to their adult state. This process requires a switch of two subunits: ACTL6A (O96019) is replaced by ACTL6B and PHF10 (Q8WUB8) replaced by DPF1 or DPF3 in neuron-specific SWI/SNF complexes. The SWI/SNF complexes have been reported as consisting of 8 to 14 subunits. It is likely that the two ATPases, SMARCA2/BRM (CPX-1217) and SMARCA4/BRG1 (this complex) do not co-occur in the same complex. SMARCD1 (BAF60A) and SMARCD3 (BAF60C) as well as DPF1 and DPF3 also may not co-occur. Mutations in several subunits affect tissue and developmental processes such as nervous system and cardiac development and maintenance of pluripotency resulting in tumorigenesis or the development of intellectual disorders.

Properties: MW approximately 2 MDa. May contain 2 instances of each subunit as calculated total MW for all subunits is approximately 1 MDa. While the complex is recruited to chromatin by lineage-specific transcription factors it also binds directly to the DNA via several of its subunits, such as ARID1B, SMARCB1 and SMARCE1. SMARCE1 also has DNA binding-bending activity. DPF3 specifically binds acetylated histones 3 and 4: H3K14ac, H3K9ac, H4K5ac, h4K8ac, H4K12ac and H4K16ac.

Gene Ontology: regulation of G1/S transition of mitotic cell cycle (GO:2000045); positive regulation of double-strand break repair (GO:2000781); regulation of nucleotide-excision repair (GO:2000819); nBAF complex (GO:0071565); chromatin remodeling (GO:0006338); double-stranded DNA binding (GO:0003690); ATPase activity (GO:0016887); chromatin (GO:0000785); regulation of mitotic metaphase/anaphase transition (GO:0030071); ATP binding (GO:0005524); DNA binding, bending (GO:0008301); phosphatidylinositol-4,5-bisphosphate binding (GO:0005546); positive regulation of cell differentiation (GO:0045597); regulation of transcription from RNA polymerase II promoter (GO:0006357); regulation of G0 to G1 transition (GO:0070316); ATPase-dependent chromatin remodeler activity (GO:0140658)

Components:
- ACTL6B (Actin-like protein 6B, UniProt O94805)
- SMARCA4 (SWI/SNF-related matrix-associated actin-dependent regulator of chromatin subfamily A member 4, UniProt P51532)
- ACTB (Actin, cytoplasmic 1, UniProt P60709)
- SMARCB1 (SWI/SNF-related matrix-associated actin-dependent regulator of chromatin subfamily B member 1, UniProt Q12824)
- SMARCD3 (SWI/SNF-related matrix-associated actin-dependent regulator of chromatin subfamily D member 3, UniProt Q6STE5)
- ARID1B (AT-rich interactive domain-containing protein 1B, UniProt Q8NFD5)
- SMARCC2 (SWI/SNF complex subunit SMARCC2, UniProt Q8TAQ2)
- DPF1 (Zinc finger protein neuro-d4, UniProt Q92782)
- DPF3 (Zinc finger protein DPF3, UniProt Q92784)
- SMARCC1 (SWI/SNF complex subunit SMARCC1, UniProt Q92922)
- SMARCE1 (SWI/SNF-related matrix-associated actin-dependent regulator of chromatin subfamily E member 1, UniProt Q969G3)
- SMARCD1 (SWI/SNF-related matrix-associated actin-dependent regulator of chromatin subfamily D member 1, UniProt Q96GM5)

Disease: Coffin-Siris syndrome (CSS) [MONDO:0015452]: a rare congenital multi-systemic genetic disorder characterized by aplasia or hypoplasia of the distal phalanx or nail of the fifth digit, developmental delay, intellectual disability, coarse facial features, and other variable clinical manifestations.; Intellectual disability-sparse hair-brachydactyly syndrome [MONDO:0011053]: a very rare condition of unknown etiology consisting of short stature, hypotrichosis, brachydactyly with cone-shaped epiphyses, epilepsy and severe mental delay. After the initial delineation of this syndrome by Nicolaides and Baraitser in 1993, only five more patients were published in the literature up to now.; Cancer [MONDO:0004992]: a variety of mutations in several subunits can cause a wide range of cancers. Mutations in the BGM homologue BRG1 (P51532) are particularly linked to tumorigenesis.
EC: 3.6.4
PDB structures: 5gjk
Evidence: biological system reconstruction evidence based on inference from background scientific knowledge used in manual assertion (ECO:0005547)
References: PMID 11790558, PMID 18809673, PMID 23644491, PMID 11073988, PMID 9843504, PMID 28408647, PMID 10884406, PMID 9845365, PMID 12620226, PMID 28695822